Organism: Sphingopyxis alaskensis (strain DSM 13593 / LMG 18877 / RB2256) (Sphingomonas alaskensis)

Member: Uronate isomerase, gene uxaC (Sala_3046), UniProt Q1GNM2, EC 5.3.1.12
  D-glucuronate = D-fructuronate [RHEA:13049]
  aldehydo-D-galacturonate = keto-D-tagaturonate [RHEA:27702]
  Evidence for the pathway: by sequence model

Pathway: pentose and glucuronate interconversion (carbohydrate metabolism) in Sphingopyxis alaskensis (strain DSM 13593 / LMG 18877 / RB2256) (Sphingomonas alaskensis).
